# PGJ2
Type: metabolite

Targets:
DP1 receptor [PTGDR] (agonist, full agonist; pKi 9.0; human; PMID 9579725)
DP2 receptor [Ptgdr2] (agonist, full agonist; pKi 7.3; mouse; PMID 12721327)
DP2 receptor [PTGDR2] (agonist, full agonist; pKi 8.2; human; PMID 12466225)